Possible Homo sapiens genes, matched automatically to the figure's text: BAD, ATF4, TRIB3, MT-CO2, SRC, RHOA

Caption: Schematic representation of cannabinoid mediated signaling pathways in cancer cells. In cancer cells, cannabinoids engage the CB1 or CB2 receptors to modulate numerous signaling pathways promoting cell cycle arrest, autophagy, and apoptosis and inhibit cell proliferation, invasion, metastasis, and angiogenesis. (1) Cannabinoids inhibit cAMP-dependent protein kinase, which modulates mitogen-activated protein kinases (MAPKs) and leads to stimulation of cyclin kinase inhibitor p27 and inhibition of cell cycle regulatory molecules, resulting in G1 arrest and apoptosis. (2) Cannabinoids also modulate MAPKs and PI3K/Akt pathways and its downstream apoptotic proteins leading to induction of apoptosis. (3) Cannabinoids also stimulate ceramide synthesis via activation of serine palmitoyl transferase (SPT) and upregulate p8, leading to induction of apoptosis through autophagy. (4) Cannabinoids also cause depolarization of the mitochondrial membrane, and caspase activation. (5) Cannabinoids inhibit cancer cell proliferation and apoptosis by modulating Wnt/β-catenin signaling pathway. (6) Cannabinoids inhibit invasion, metastasis, and angiogenesis through modulating COX-2/prostaglandin E2 (PGE2) signaling pathways, focal adhesion kinase (FAK) and RhoA-ROCK pathways and inhibiting MMPs respectively. (7) Cannabinoids also induce cell death via CB1/CB2 receptor-independent mechanisms by activating nuclear factor (erythroid derived 2)-like 2 (Nrf2)/antioxidant responsive element (ARE) pathway and heme oxygenase-1 (HO-1) induction and transcription.
Paper: Perspectives on Challenges in Cannabis Drug Delivery Systems: Where Are We?. Manikandan Palrasu, et al. Med Cannabis Cannabinoids. 2022 Jan-Dec;5(1):102-119. PMC9710325, F2
Pathway figure: Perspectives on Challenges in Cannabis Drug Delivery Systems: Where Are We?
